exosc8 (ZFIN:ZDB-GENE-030131-1736)
GO-CAM causal activity model. Organism: Danio rerio.

Annotated activities:
- exosc8 acts causally upstream of or within cerebellar Purkinje cell layer structural organization [mutant phenotype: PMID 27193168]
- exosc8 acts causally upstream of or within brain development [mutant phenotype: PMID 24989451]
- exosc8 acts causally upstream of or within myelination [mutant phenotype: PMID 24989451]
- exosc8 acts causally upstream of or within axonogenesis [mutant phenotype: PMID 27193168]